# PGC
Organism: Homo sapiens
Identifier: P20142
Protein name: Gastricsin

Regulation collected from pathway and interaction resources:
1. AR (Androgen receptor) activates PGC [SPIKE; PMID 17721441]
2. AR (Androgen receptor) induces transcription of PGC [DoRothEA-reviews, IntAct, RegNetwork, TFactS, TRED, DoRothEA confidence A; PMID 8663058]
3. MYC (Myc proto-oncogene protein) regulates transcription of PGC [ENCODE-distal, HTRIdb; PMID 18414489]
4. hsa-let-7c-3p targets the mRNA of PGC [miRTarBase; PMID 34093839]

Intercellular roles and location: extracellular, intracellular, receptor, secreted